MNXR173360: 4-Hydroxycinnamyl alcohol 4-D-glucoside beta-D-glucosidase

Reaction: beta-D-glucose (MNXM1364060) + (E)-4-coumaroyl alcohol (MNXM1368977) = 4-Hydroxycinnamyl alcohol 4-D-glucoside (MNXM1370794) + H2O (WATER)
Mass and charge balanced.
Compounds:
- beta-D-glucose (MNXM1364060; chebi:15903), C6H12O6, charge 0, SMILES OC[C@H]1O[C@@H](O)[C@H](O)[C@@H](O)[C@@H]1O
- (E)-4-coumaroyl alcohol (MNXM1368977; chebi:64555), C9H10O2, charge 0, SMILES OC/C=C/C1=CC=C(O)C=C1
- 4-Hydroxycinnamyl alcohol 4-D-glucoside (MNXM1370794; keggC:C05855), C15H20O7, charge 0, SMILES OC/C=C/C1=CC=C(O[C@@H]2O[C@H](CO)[C@@H](O)[C@H](O)[C@H]2O)C=C1
- H2O (WATER; mnx:WATER), H2O, charge 0, SMILES [H]O[H]
EC numbers: 3.2.1.126 (coniferin beta-glucosidase)

The same reaction in each source database:
- ModelSEED rxn15440 (4-Hydroxycinnamyl alcohol 4-D-glucoside beta-D-glucosidase; R04006): H2O + p-Coumaryl alcohol 4-O-glucoside = beta-D-Glucose + p-Coumaryl alcohol
